Ortholog: polynucleotide 5'-hydroxyl-kinase GRC3/NOL9
KEGG ortholog K06947
Symbol: GRC3, NOL9
EC: 2.7.1.-

Functional classification
  KEGG Orthology (KO) > Brite Hierarchies > Protein families: genetic information processing > Ribosome biogenesis
  Ribosome biogenesis > Eukaryotic type > Pre-60S particles > Kinases

Genes in model organisms
  Homo sapiens (human): NOL9
  Mus musculus (house mouse): Nol9
  Drosophila melanogaster (fruit fly): CG8414
  Caenorhabditis elegans (nematode): nol-9
  Saccharomyces cerevisiae (budding yeast): GRC3
  Arabidopsis thaliana (thale cress): AT5G11010
  Rattus norvegicus (rat): Nol9
  Danio rerio (zebrafish): nol9
  Schizosaccharomyces pombe (fission yeast): grc3
  Oryza sativa japonica (Japanese rice): 4325340

Cross-references
  COG: COG1341

References
  Heindl K and Martinez J. Nol9 is a novel polynucleotide 5'-kinase involved in ribosomal RNA processing. EMBO J 29:4161-71 (2010) PMID:21063389
